Class: enzyme

Members:
1. Adenosine deaminase: ADA (adenosine deaminase)
2. Adenosine kinase: ADK (adenosine kinase)
3. Ecto-5'-Nucleotidase: NT5E (5'-nucleotidase ecto)
4. S-Adenosylhomocysteine hydrolase: AHCY (adenosylhomocysteinase)
5. 5'-nucleotidase IA: NT5C1A (5'-nucleotidase, cytosolic IA)
6. 5'-nucleotidase IB: NT5C1B (5'-nucleotidase, cytosolic IB)
7. 5'-nucleotidase II: NT5C2 (5'-nucleotidase, cytosolic II)
8. 5'-nucleotidase III: NT5C3A (5'-nucleotidase, cytosolic IIIA)
9. 5'(3')-nucleotidase: NT5C (5', 3'-nucleotidase, cytosolic)
10. Mitochondrial 5'-nucleotidase: NT5M (5',3'-nucleotidase, mitochondrial)

Target family: Adenosine turnover